GBX2: pathway-derived functional interactions
Reactome functional interaction network. Organism: Homo sapiens.

- GBX2 inhibits (-) and is acted on by [activation, inhibition] POU3F1.
- GBX2 is acted on by [expression control] CTBP2.
- GBX2 is functionally linked, without direction, to [same reaction] BMP4, CTNNB1, FGF4, TFAP2A, TFAP2C, WNT3A.